Organism: Mus musculus
Assembly: Heterotetramer

Components:
calcium(2+) (CHEBI:29108), 4 copies
Anxa2 (Annexin A2, UniProt P07356), 2 copies
S100a10 (Protein S100-A10, UniProt P08207), 2 copies

Evidence: physical interaction evidence used in manual assertion (ECO:0000353); intact:EBI-6868449
References: PMID 3126079, PMID 23415230, PMID 22940583, PMID 11917092

Complex: Annexin A2 - S100-A10 complex
Complex Portal accession: CPX-898
Also called: p36-p11 complex; Annexin-2 - S100A10 complex; Annexin II - S100A10 complex; Annexin A2 - S100A10 complex; Annexin II - S100-A10 complex; Annexin-2 - S100-A10 complex

Calcium-dependent membrane-tethering complex that acts on ruptured membranes and aids general membrane organisation. Annexin A2 binds to negatively charged phospholipids at rupture sites while the S100-A10 dimer binds one molecule of annexin A2 at each end forming a junctions between adjacent bilayers. Rapid influx of Ca2+ at the rupture site activates complex formation by Ca2+ binding to Annexin A2. Membrane tethering is further aided by additional proteins forming larger complexes, such as the AHNAK - Annexin A2 - S100-A10 complex (CPX-905) or the SMARCA3 - Annexin A2 - S100-A10 complex (CPX-899); repair activity may also require dysferlin (Q9ESD7). Also plays a role in the organization of membrane-associated actin at sites of cholesterol-rich membrane domains. Found at sites of plasma membrane/secretory granule membrane contact and intergranule contact and therefore possibly involved in exocytotic processes and vesicles aggregation. Can indirectly affect a number of membrane transport events. Linked to Cl− channel regulation. As an extracellular complex, it regulates the stimulation of t-PA-dependent activation of plasminogen.

Properties: Annexin A2 binds S100-A10 via a very short n-terminal domain and requires the removal of Met1 and acetylation of Ser2. Compared to other S100 protein family members, S100-A10 has no Ca2+ binding site and complex formation is required for efficient Ca2+-dependent membrane binding. Annexin A2 binds two Ca2+ ions.

Gene Ontology: calcium-dependent phospholipid binding (GO:0005544); plasma membrane protein complex (GO:0098797); positive regulation of plasma membrane repair (GO:1905686); actin filament binding (GO:0051015); positive regulation of exocytosis (GO:0045921); positive regulation of plasminogen activation (GO:0010756); plasma membrane (GO:0005886)